Curated chemical-gene interactions, Comparative Toxicogenomics Database
Organism: Rattus norvegicus

Interactions in context:
- the compound inhibits the reaction [Norepinephrine results in increased activity of ADRA1A protein] (PMID 10416824)
- the compound binds to and results in decreased activity of ADRA1D protein (PMID 11306708, 15872040, 15951348)
- the compound inhibits the reaction [ADRA1D protein results in increased susceptibility to Phenylephrine] (PMID 19566752)
- chlorethylclonidine inhibits the reaction [the compound results in decreased activity of ADRA1D protein] (PMID 15951348)
- the compound inhibits the reaction [Phenylephrine results in increased phosphorylation of MAPK1 protein] (PMID 16760267)
- the compound inhibits the reaction [Phenylephrine results in increased phosphorylation of MAPK3 protein] (PMID 16760267)

Compound: BMY 7378 (MeSH C053428)
